Role of XIAP in the extrinsic and intrinsic cell death signaling pathways
XIAP: CELL DEATH REGULATION MEETS COPPER HOMEOSTASIS. Arjmand R. Mufti, et al. Arch Biochem Biophys. ;463(2):168-174. PMC1986780, F2

Role of XIAP in the extrinsic and intrinsic cell death signaling pathways. Two different pathways can initiate apoptosis. The death-receptor mediated (extrinsic) pathway involves the activation of caspase-8 following stimulation of the receptor by ligands such as Fas. The mitochondrial (intrinsic) pathway is initiated by a variety of stimuli including DNA damaging agents such as UV and chemotherapy resulting in the mitochondrial release of cytochrome c and subsequent activation of caspase-9. Both pathways converge to activate caspases- 3 and -7, effector caspases responsible for the death of the cell. XIAP regulates both pathways by its ability to directly bind and inhibit caspase-3, -7 and -9. The mitochondrial proteins, Smac and Omi, antagonize the caspase inhibitory properties of XIAP.

Text mining of the figure suggests these Homo sapiens genes: DIABLO, XIAP, FAS, KCNJ6
